MNXR114389: S-adenosyl-3-(methylsulfanyl)propylamine:norspermidine 3-aminopropyltransferase

Reaction: S-methyl-5'-thioadenosine + H(+) + norspermine = S-adenosyl 3-(methylsulfanyl)propylamine + norspermidine
Mass and charge balanced.
Compounds:
- S-methyl-5'-thioadenosine (MNXM1101977; chebi:17509), C11H15N5O3S, charge 0, SMILES CSC[C@H]1O[C@@H](N2C=NC3=C2N=CN=C3N)[C@H](O)[C@@H]1O
- H(+) (MNXM1; mnx:PROTON), H, charge 1, SMILES [H+]
- norspermine (MNXM6079; chebi:58704), C9H28N4, charge 4, SMILES [NH3+]CCC[NH2+]CCC[NH2+]CCC[NH3+]
- S-adenosyl 3-(methylsulfanyl)propylamine (MNXM1103325; chebi:57443), C14H24N6O3S, charge 2, SMILES C[S+](CCC[NH3+])C[C@H]1O[C@@H](N2C=NC3=C(N)N=CN=C32)[C@H](O)[C@@H]1O
- norspermidine (MNXM2217; chebi:57920), C6H20N3, charge 3, SMILES [NH3+]CCC[NH2+]CCC[NH3+]
EC numbers: 2.5.1.126 (norspermine synthase)

The same reaction in each source database:
- KEGG R11088 (S-adenosyl-3-(methylsulfanyl)propylamine:norspermidine 3-aminopropyltransferase): S-Adenosylmethioninamine + Norspermidine <=> 5'-Methylthioadenosine + Norspermine + H+
- MetaCyc RXN-15698: S-adenosyl 3-(methylsulfanyl)propylamine + norspermidine => S-methyl-5'-thioadenosine + norspermine + H+
- Rhea 42864: norspermidine + S-adenosyl 3-(methylsulfanyl)propylamine = norspermine + S-methyl-5'-thioadenosine + H(+)
- SABIO-RK 14205: S-Adenosylmethioninamine + Bis(3-aminopropyl)amine = 5'-Deoxy-5'-(methylthio)adenosine + Norspermine
- ModelSEED rxn40871: S-Adenosylmethioninamine + Bis(3-aminopropyl)amine = 2 H+ + 5-Methylthioadenosine + 1,5,9,13-tetraazatridecane
